An enzyme class
Reactions measured:
- ATP + 1-Phosphatidyl-1D-myo-inositol 4-phosphate <-> ADP + 1-Phosphatidyl-D-myo-inositol 4,5-bisphosphate
- ATP + 1-Phosphatidyl-1D-myo-inositol 5-phosphate <-> ADP + 1-Phosphatidyl-D-myo-inositol 4,5-bisphosphate
- ATP + 1-Phosphatidyl-1D-myo-inositol 3-phosphate <-> ADP + 1-Phosphatidyl-1D-myo-inositol 3,4-bisphosphate

EC 2.7.1.149, 1-phosphatidylinositol-5-phosphate 4-kinase (SABIO-RK enzyme)
Other names: ATP:1-phosphatidyl-1D-myo-inositol-5-phosphate 4-phosphotransferase; type II PIP kinase
Class: Transferases > Transferring phosphorous-containing groups > Phosphotransferases with an alcohol group as acceptor